PCDHB2 (Homo sapiens): relations recorded in Comparative Toxicogenomics Database
This database curates links between chemicals and genes. Its gene-to-gene pairs are inferred by rule, often only because both genes are linked to the same chemical, so the cited papers may not show a direct effect.

PCDHB2 has its expression controlled by NOG [PMID 27188386].
PCDHB2 is affected by N(alpha)-methyl-L-tryptophan [PMID 31054353]; aflatoxin B1 [PMID 27153756]; benzo[a]pyrene [PMID 27901495]; bisphenol A [PMID 31601247]; cadmium atom [PMID 35301059]; cisplatin [PMID 27392435]; cyclosporin A [PMID 20106945]; dorsomorphin [PMID 27188386]; doxorubicin [PMID 29803840]; genistein [PMID 20884965]; phenobarbital [PMID 19159669]; quercetin [PMID 21632981]; rotenone [PMID 29331484]; sunitinib [PMID 31533062]; valproic acid [PMID 25979313, 26272509, 27188386, 28001369]; vorinostat [PMID 27188386].